# Hras
Organism: Mus musculus
Protein name: GTPase HRas

Receptors in cell-cell communication lists:
Tlr9 (Toll-like receptor 9): listed by Baccin 2020, Cain 2020, CellTalkDB, LIANA mouse consensus, OmniPath ligrecextra, Skelly 2018; membrane ligand; curators' verdict: not expressed; PMID 12867418
Cav1 (Caveolin-1): listed by Cain 2020, CellTalkDB, LIANA mouse consensus, OmniPath ligrecextra, Skelly 2018; PMID 8621645
Grin2d (Glutamate receptor ionotropic, NMDA 2D): listed by Cain 2020, CellTalkDB, OmniPath ligrecextra, Skelly 2018; PMID 10862698
Insr (Insulin receptor): listed by Cain 2020, LIANA mouse consensus, OmniPath ligrecextra, Skelly 2018; PMID 3109943
Agtr1a (Type-1 angiotensin II receptor A): listed by Cain 2020, LIANA mouse consensus, OmniPath ligrecextra; PMID 8753867
Sdc2 (Syndecan-2): listed by Cain 2020, OmniPath ligrecextra, Skelly 2018; stimulation; PMID 32196115, 16997272, 15752734
Tlr2 (Toll-like receptor 2): listed by Cain 2020, CellTalkDB, Skelly 2018; PMID 15496409
Agtr1b (Type-1 angiotensin II receptor B): listed by Baccin 2020, OmniPath ligrecextra; membrane ligand; curators' verdict: not expressed; PMID 8753867
G3X8Y8: listed by OmniPath ligrecextra; PMID 15007072, 15496409